synechoxanthin biosynthesis (MetaCyc pathway; reactions matched in BKMS-react)

- carotenoid chi-ring synthase (EC 1.3.99.40): beta,chi-carotene + 2 acceptor = renierapurpurin + 2 reduced acceptor
   note: natural substrates, generic
   ids: MetaCyc RXN-10649; BRENDA BS442322
- carotenoid chi-ring synthase (EC 1.3.99.40): beta-carotene + 2 acceptor = beta,chi-carotene + 2 reduced acceptor
   note: natural substrates, generic
   ids: MetaCyc RXN-10648; BRENDA BS442331
-  (EC 1.14.99.M6): dioxygen + renierapurpurin + reduced two electron carrier = 18-hydroxyrenierapurpurin + H2O + oxidized electron carrier
   note: natural substrates, generic
   ids: MetaCyc RXN-10650
-  (EC 1.14.99.M6): chi,chi-caroten-18-oate + dioxygen + reduced two electron carrier = 18'-hydroxy-chi,chi-caroten-18-oate + H2O + oxidized electron carrier
   note: natural substrates, generic
   ids: MetaCyc RXN-10652
- no enzyme assigned: 18-hydroxyrenierapurpurin + H2O + oxidized electron carrier = chi,chi-caroten-18-oate + reduced two electron carrier + H+
   note: natural substrates, generic
   ids: MetaCyc RXN-10651
- no enzyme assigned: 18'-hydroxy-chi,chi-caroten-18-oate + H2O + oxidized electron carrier = H+ + synechoxanthin + reduced two electron carrier
   note: natural substrates, generic
   ids: MetaCyc RXN-10653
Gene names in square brackets are Swiss-Prot proteins with that EC number.